Possible Homo sapiens genes, matched automatically to the figure's text: E2F1, LINC01111, HNRNPA1, SLC7A11-AS1, MIR3924, BTRCP1, HOTTIP, SOX2-OT, AGAP2-AS1, WDR5, FUS, AN, EZH2, CYB5R2, KIF26A, TSC22D1, ANGPTL4

Caption: (A) PLACT1 mediated inhibition of IκBα by epigenetic inactivation. PLACT1 also enhanced loading of hnRNPA1 to the promoter region of IκBα. E2F1 induced activation of PLACT1. (B) HOTTIP formed a complex with adaptor protein WDR5 and MLL1 (H3K4 methyltransferase) to trans-activate oncogenic proteins by increasing the levels of trimethylated lysine-4 at histone-3 (H3K4) at their promoters. (C) SLC7A11-AS1 blocked β-TRCP-induced ubiquitination and degradation of NRF2. (D) SOX2OT destabilized FUS protein by binding directly to FUS. FUS transcriptionally repressed CCND1. (E) DUSP1 (Dual-specificity phosphatase-1) mediated dephosphorylation of SAPK resulted in inhibition of the pathway. LINC01111 sponged away DUSP1 from miR-3924 and promoted expression of DUSP1. DUSP1 dephosphorylated SAPK and prevented its nuclear accumulation. (F) RREB1-stimulated expression of AGAP2-AS1. AGAP2-AS1 interacted with EZH2 and repressed expression of ANGPTL4 and ANKRD1.
Paper: Regulation of Hippo, TGFβ/SMAD, Wnt/β-Catenin, JAK/STAT, and NOTCH by Long Non-Coding RNAs in Pancreatic Cancer. Ammad Ahmad Farooqi, et al. Front Oncol. 2021;11:657965. PMC8220219, F3
Pathway figure: Hippo, TGFB/SMAD, Wnt/Beta-Catenin, JAK/STAT, and NOTCH by Long Non-Coding RNAs in Pancreatic Cancer
